Pathway: gluconeogenesis
Organism: Pelobacter propionicus (strain DSM 2379 / NBRC 103807 / OttBd1)

Class: Carbohydrate biosynthesis

Member: Fructose-1,6-bisphosphatase class 1, gene fbp (Ppro_1776), UniProt A1APW8, EC 3.1.3.11
  beta-D-fructose 1,6-bisphosphate + H2O = beta-D-fructose 6-phosphate + phosphate [RHEA:11064]
  Cofactors: Mg(2+)
  Location: Cytoplasm
  Evidence for the pathway: by sequence model
Member: Phosphoenolpyruvate carboxykinase (ATP), gene pckA (Ppro_3603), UniProt A1AV24, EC 4.1.1.49
  oxaloacetate + ATP = phosphoenolpyruvate + ADP + CO2 [RHEA:18617]
  Cofactors: Mn(2+)
  Location: Cytoplasm
  Function: Involved in the gluconeogenesis. Catalyzes the conversion of oxaloacetate (OAA) to phosphoenolpyruvate (PEP) through direct phosphoryl transfer between the nucleoside triphosphate and OAA.
  Evidence for the pathway: by sequence model
Member: Triosephosphate isomerase, gene tpiA (Ppro_1695), UniProt A1APN8, EC 5.3.1.1
  D-glyceraldehyde 3-phosphate = dihydroxyacetone phosphate [RHEA:18585]
  Location: Cytoplasm
  Function: Involved in the gluconeogenesis. Catalyzes stereospecifically the conversion of dihydroxyacetone phosphate (DHAP) to D-glyceraldehyde-3-phosphate (G3P).
  Evidence for the pathway: by sequence model
